MNXR96619: CEPTE 18 0 18 2

Reaction: CMP + Pe hs 18 0 18 2 = CDP-ethanolamine + Dag hs 18 0 18 2
Not balanced or not checked.

The same reaction in each source database:
- BiGG CEPTE_18_0_18_2 (CEPTE 18 0 18 2): CMP C9H12N3O8P + H+ + Pe hs 18 0 18 2[c] = CDPethanolamine C11H19N4O11P2 + Dag hs 18 0 18 2[c]
